Plakortic acid
KEGG compound C17158

Properties:
- Formula: C17H30O4
- Exact mass: 298.2144
- Mol weight: 298.42

Cross-references:
- CAS: 87803-10-9
- PubChem: 96023601
- ChEBI: 80948
